Organism: Escherichia coli O6:K15:H31 (strain 536 / UPEC)

Sub-pathway: D-glycerate from galactarate
Step 2 of 3: 5-keto-4-deoxy-D-glucarate aldolase, gene garL (ECP_3216), UniProt Q0TCY1, EC 4.1.2.20
  5-dehydro-4-deoxy-D-glucarate = 2-hydroxy-3-oxopropanoate + pyruvate [RHEA:27726]
  2-dehydro-3-deoxy-D-glucarate = 2-hydroxy-3-oxopropanoate + pyruvate [RHEA:10268]
  Cofactors: Mg(2+)
  Function: Catalyzes the reversible retro-aldol cleavage of both 5-keto-4-deoxy-D-glucarate and 2-keto-3-deoxy-D-glucarate to pyruvate and tartronic semialdehyde.
  Evidence for the pathway: by sequence model

Pathway: galactarate degradation (carbohydrate acid metabolism) in Escherichia coli O6:K15:H31 (strain 536 / UPEC).
